Relations of Homo sapiens L-alpha-aminobutyric acid in Recon X, through Pathway Commons
Pathway Commons derived these pairs by rule from the database's reactions. Any PMIDs belong to those reactions, and may not test the pair.

L-alpha-aminobutyric acid is produced from 2-oxobutanoate [PMID 6820415]; L-glutamate(1-) [PMID 6820415].
L-alpha-aminobutyric acid is used to produce 2-oxobutanoate [PMID 6820415]; L-glutamate(1-) [PMID 6820415].
L-alpha-aminobutyric acid reacts with 2-oxoglutarate(2-) [PMID 6820415]; 5-oxoprolinate [PMID 2570694, 6150932].